# PDCD4-RICTOR complex

Organism: Homo sapiens
Source: CORUM
Cell line: HK2 proximal tubular epithelial cells
Purification: coimmunoprecipitation
Reference: PMID 25016284

PDCD4 forms a complex with rictor, an exclusive component of mTORC2.

Subunits (2):
- PDCD4 (programmed cell death 4): Programmed cell death protein 4
- RICTOR (RPTOR independent companion of MTOR complex 2): Rapamycin-insensitive companion of mTOR

Functions: regulation of TORC2 signaling
Disease: This complex formation is reduced in renal cancer cells due to increased miR-21 expression resulting in enhanced phosphorylation of Akt.
